Organism: Homo sapiens
Source: DisGeNet, disease

Members (20):
1. AHR, CCL2, CCL3, CCL4, CYP1A1, CYP1A2, ELF3, FGF7, HMOX1, IL6, MME, NGF, NTRK1, PDGFD, SIRT1, TGFA, TLR4, TNC, TNF, TNFRSF1A

Category: Lung Injury